Reaction: NADH (MNXM10) + 3-(3-hydroxyphenyl)propanoate (MNXM1634) + H(+) (MNXM1) + O2 (MNXM735438) = 3-(2,3-dihydroxyphenyl)propanoate (MNXM826) + NAD(+) (MNXM8) + H2O (WATER)
Mass and charge balanced.
Compounds:
- NADH (MNXM10; chebi:57945), C21H27N7O14P2, charge -2, SMILES NC(=O)C1=CN([C@@H]2O[C@H](COP(=O)([O-])OP(=O)([O-])OC[C@H]3O[C@@H](N4C=NC5=C4N=CN=C5N)[C@H](O)[C@@H]3O)[C@@H](O)[C@H]2O)C=CC1
- 3-(3-hydroxyphenyl)propanoate (MNXM1634; chebi:57277), C9H9O3, charge -1, SMILES O=C([O-])CCC1=CC(O)=CC=C1
- H(+) (MNXM1; mnx:PROTON), H, charge 1, SMILES [H+]
- O2 (MNXM735438; chebi:15379), O2, charge 0, SMILES O=O
- 3-(2,3-dihydroxyphenyl)propanoate (MNXM826; chebi:46951), C9H9O4, charge -1, SMILES O=C([O-])CCC1=C(O)C(O)=CC=C1
- NAD(+) (MNXM8; chebi:57540), C21H26N7O14P2, charge -1, SMILES NC(=O)C1=CC=C[N+]([C@@H]2O[C@H](COP(=O)([O-])OP(=O)([O-])OC[C@H]3O[C@@H](N4C=NC5=C4N=CN=C5N)[C@H](O)[C@@H]3O)[C@@H](O)[C@H]2O)=C1
- H2O (WATER; mnx:WATER), H2O, charge 0, SMILES [H]O[H]

The same reaction in each source database:
- BiGG: 3-(2,3-Dihydroxyphenyl)propanoate + H2O H2O + Nicotinamide adenine dinucleotide = 3-(3-hydroxy-phenyl)propionate + H+ + Nicotinamide adenine dinucleotide - reduced + O2 O2
- KEGG: 3-(3-Hydroxyphenyl)propanoic acid + Oxygen + NADH + H+ <=> 3-(2,3-Dihydroxyphenyl)propanoate + H2O + NAD+
- MetaCyc: H+ + 3-(3-hydroxyphenyl)propanoate + NADH + dioxygen => 3-(2,3-dihydroxyphenyl)propanoate + H2O + NAD+
- Rhea: 3-(3-hydroxyphenyl)propanoate + NADH + O2 + H(+) = 3-(2,3-dihydroxyphenyl)propanoate + NAD(+) + H2O
- ModelSEED: NADH + O2 + H+ + Dihydro-3-coumaric acid = H2O + NAD + 2,3-Dihydroxyphenylpropanoate
- VMH: O2 + h + Nicotinamide adenine dinucleotide - reduced + 3-(3-hydroxy-phenyl)propionate => Water + Nicotinamide adenine dinucleotide + 3-(2,3-Dihydroxyphenyl)propanoate

Names: 3-(3-hydroxy-phenyl)propionate hydroxylase; 3-(3-hydroxyphenyl)propanoate,NADH:oxygen oxidoreductase (2-hydroxylating); 3-(3-hydroxyphenyl)propanoate hydroxylase; R06786; mhpA (gene name); 3-(3-hydroxy-phenyl)propanoic acid hydroxylase
EC numbers: 1.14.13.127 (3-(3-hydroxy-phenyl)propanoic acid hydroxylase)
Source identifiers: BiGG 3HPPPNH, KEGG R06786, MetaCyc MHPHYDROXY-RXN, Rhea 24785, ModelSEED rxn04601, VMH 3HPPPNH
MetaNetX MNXR94903
